Reaction: trans,octa-cis-decaprenylphospho-beta-D-erythro-pentofuranosid-2-ulose (MNXM1364643) + H(+) (MNXM1) + NADPH (MNXM738702) = trans,octa-cis-decaprenylphospho-beta-D-arabinofuranose (MNXM1372587) + NADP(+) (MNXM5)
Mass and charge balanced.

The same reaction in each source database:
- ModelSEED: NADPH + H+ + DPX = NADP + decaprenylphosphoryl-beta-D-arabinofuranose

Names: RXN-11081.c.metaexp.NADP_NADPH

Source identifiers: ModelSEED rxn37039
MetaNetX MNXR182137
